Organism: Exiguobacterium sp. (strain ATCC BAA-1283 / AT1b)

Regulator: Arginine repressor, gene argR (EAT1b_0516), UniProt C4L3F0
  Location: Cytoplasm
  Function: Regulates arginine biosynthesis genes.

Sub-pathway: carbamoyl phosphate from bicarbonate
Step 1 of 1: Carbamoyl phosphate synthase large chain, gene carB (EAT1b_2855), UniProt C4L5W3, EC 6.3.4.16, 6.3.5.5
  hydrogencarbonate + L-glutamine + 2 ATP + H2O = carbamoyl phosphate + L-glutamate + 2 ADP + phosphate + 2 H(+) [RHEA:18633]
  hydrogencarbonate + NH4(+) + 2 ATP = carbamoyl phosphate + 2 ADP + phosphate + 2 H(+) [RHEA:18029]
  Cofactors: Mg(2+), Mn(2+)
  Evidence for the pathway: by sequence model

Sub-pathway: L-arginine from L-ornithine and carbamoyl phosphate
Step 3 of 3: Argininosuccinate lyase, gene argH (EAT1b_0369), UniProt C4L2P3, EC 4.3.2.1
  2-(N(omega)-L-arginino)succinate = fumarate + L-arginine [RHEA:24020]
  Location: Cytoplasm
  Evidence for the pathway: by sequence model

Pathway: L-arginine biosynthesis (amino-acid biosynthesis) in Exiguobacterium sp. (strain ATCC BAA-1283 / AT1b).
